RHEA:82583: 10-hydroxy-13-deoxycarminomycin + S-adenosyl-L-methionine = 10-hydroxy-13-deoxydaunorubicin + S-adenosyl-L-homocysteine + H(+)

Participants:
- 10-hydroxy-13-deoxycarminomycin [10-hydroxy-13-deoxycarminomycin(1+)]: CHEBI:232397; formula C26H30NO10, charge 1; SMILES CC[C@@]1(O)C[C@H](O[C@H]2C[C@H]([NH3+])[C@H](O)[C@H](C)O2)c2c(O)c3c(c(O)c2[C@H]1O)C(=O)c1cccc(O)c1C3=O
- S-adenosyl-L-methionine [S-adenosyl-L-methionine zwitterion]: CHEBI:59789; formula C15H23N6O5S, charge 1; SMILES C[S+](CC[C@H]([NH3+])C(=O)[O-])C[C@H]1O[C@@H](n2cnc3c(N)ncnc32)[C@H](O)[C@@H]1O
- 10-hydroxy-13-deoxydaunorubicin [10-hydroxy-13-deoxydaunorubicin(+1)]: CHEBI:232398; formula C27H32NO10, charge 1; SMILES CC[C@@]1(O)C[C@H](O[C@H]2C[C@H]([NH3+])[C@H](O)[C@H](C)O2)c2c(O)c3c(c(O)c2[C@H]1O)C(=O)c1cccc(OC)c1C3=O
- S-adenosyl-L-homocysteine [S-adenosyl-L-homocysteine zwitterion]: CHEBI:57856; formula C14H20N6O5S, charge 0; SMILES Nc1ncnc2c1ncn2[C@@H]1O[C@H](CSCC[C@H]([NH3+])C(=O)[O-])[C@@H](O)[C@H]1O
- H(+) [hydron]: CHEBI:15378; formula H, charge 1; SMILES [H+]
Reaction SMILES (left to right): CC[C@@]1(O)C[C@H](O[C@H]2C[C@H]([NH3+])[C@H](O)[C@H](C)O2)C2=C(C(O)=C3C(=O)C4=CC=CC(O)=C4C(=O)C3=C2O)[C@H]1O.C[S+](CC[C@H]([NH3+])C(=O)[O-])C[C@H]1O[C@@H](N2C=NC3=C2N=CN=C3N)[C@H](O)[C@@H]1O>>CC[C@@]1(O)C[C@H](O[C@H]2C[C@H]([NH3+])[C@H](O)[C@H](C)O2)C2=C(C(O)=C3C(=O)C4=CC=CC(OC)=C4C(=O)C3=C2O)[C@H]1O.NC1=NC=NC2=C1N=CN2[C@@H]1O[C@H](CSCC[C@H]([NH3+])C(=O)[O-])[C@@H](O)[C@H]1O.[H+]
Status: approved, chemically balanced.

Enzymes curated in Swiss-Prot (1 proteins, 1 organisms):
- Streptomyces purpurascens: rdmB, Aclacinomycin 10-hydroxylase RdmB (Q54527; experimental; PMID:39308748)

Literature: PMID:39308748
